Pathway figure: The proposed IP3‐mediated signaling pathway that maintains intercellular communication in the vascular endothelium
Paper: Inside‐Out IP
3‐Mediated G Protein‐Coupled Receptor Activation Drives Intercellular Ca2+ Signaling in the Vascular Endothelium. C. Buckley, et al. FASEB J. 2025 Jul 10;39(14). PMC12243451, F7
Text mining of the figure suggests these Homo sapiens genes: FZD4, NMUR1, LPAR3, LGR6, MRGPRX3, MRGPRX4, GPR151, OXER1, GPRC6A, MRGPRX1, VN1R17P, GPR166P, GRM1, GRM2, GRM3, GRM4, GRM5, GRM6, GRM7, GRM8, CASR, GABBR1, GABBR2, GPR156, GPR158, GPR179, GPRC5A, GPRC5B, GPRC5C, GPRC5D, HSPG2, PLCE1, PLCZ1, PLCB1, PLCB2, PLCB3, PLCB4, PLCD1, PLCD3, PLCD4, PLCG1, PLCG2, ITPR1, ITPR3

Caption: Summary of the proposed IP3‐mediated signaling pathway that maintains intercellular communication in the vascular endothelium. (1) IP3 activates IP3R on the endoplasmic reticulum within the initiating cell, releasing Ca2+ into the cytoplasm. (2) The signal is passed through to the receiving cell via a transmembrane signaling unit, in a process of “Inside‐out signaling.” Since IP3 is required for signal transmission, we hypothesize that this is mediated by pore dead IP3Rs, clustered at the membrane. (3) This inside‐out signal activates a GPCR on the receiving cell membrane, in an “Outside‐in signaling” process, releasing the Gαq/11 subunit to bind to PLC, allowing it to mediate the breakdown of PIP2 into free IP3 and DAG in the receiving cell cytoplasm. This is regenerative IP3 production. (4) Newly‐generated IP3 then binds the IP3R on the ER in the receiving cells, releasing Ca2+ and starting the regenerative process over again to propagate the signal along the vascular endothelium
